Relations of Homo sapiens TWF1 in Comparative Toxicogenomics Database, through Pathway Commons

TWF1 is affected by 2,4,6-tribromophenol [PMID 31675489]; 2-amino-14,16-dimethyloctadecan-3-ol [PMID 32044396]; 3,3',5,5'-tetrabromobisphenol A [PMID 31675489]; 4,4'-sulfonyldiphenol [PMID 34186270]; Bisphenol B [PMID 34186270]; CH-223191 [PMID 28655636]; FR900359 [PMID 37730182]; all-trans-retinoic acid [PMID 21934132]; aristolochic acid A [PMID 33212167]; atrazine [PMID 22378314]; benzo[a]pyrene diol epoxide I [PMID 20018196]; bisphenol A [PMID 31675489]; caffeine [PMID 35688186]; cobalt dichloride [PMID 19376846]; decabromodiphenyl ether [PMID 31675489]; dicrotophos [PMID 28302478]; ethyl methanesulfonate [PMID 23649840]; ivermectin [PMID 32959892]; kojic acid [PMID 16595896]; methyl methanesulfonate [PMID 23649840]; microcystin-LR [PMID 27796937]; nickel atom [PMID 25583101]; ochratoxin A [PMID 29098329]; perfluorooctane-1-sulfonic acid [PMID 27153767]; polychlorobiphenyl [PMID 21334430].
TWF1 is affected by quercetin [PMID 35688186]; sunitinib [PMID 31533062]; torcetrapib [PMID 23228038]; trichostatin A [PMID 24935251].